Olfr1238 (MGI:MGI:3031072)
Organism: Mus musculus
Type: Gene Ontology causal activity model

Annotated activities:
- Or4a39 acts causally upstream of or within G protein-coupled receptor signaling pathway [PMID 14611657]
- Or4a39 acts causally upstream of or within sensory perception of smell [PMID 14611657]
- Or4a39 has olfactory receptor activity [PMID 14611657]
Other statements:
- Or4a39 (located in membrane) [PMID 14611657]